One subsystem of Koduru2022 - Lactococcus lactis subsp. cremoris MG1363 (BioModels MODEL2210190011), a genome-scale metabolic model of Lactococcus lactis: 3 reactions and 8 genes.

1. CDP ribitol phosphoribitoltransferase 25 units with ribitol P, EC 2.7.8.14
   25 CDPribitol + Undecaprenyl diphospho N acetylglucosamine N acetylmannosamine glycerolphosphate → 25 CMP + 25 H + undecaprenyl teichoic acid with ribitol  (cytosol)
   Genes: COBRAProtein142 [LLMG_RS08070] and COBRAProtein143 [LLMG_RS08165] and COBRAProtein144 [LLMG_RS08170]

2. D-Alanine ribitol teichoic acid ligase
   teichoic acid containing ribitol-P + 25 D-Alanine + 25 ATP → ribitol teichoic acid (n=25) with D-Ala substitutions + 25 ADP + 25 Phosphate  (cytosol)
   Genes: (COBRAProtein140 [LLMG_RS06160] and COBRAProtein164 [LLMG_RS06165] and COBRAProtein141 [LLMG_RS06170] and COBRAProtein165 [LLMG_RS06175]) or (COBRAProtein140 [LLMG_RS06160] and COBRAProtein164 [LLMG_RS06165] and COBRAProtein141 [LLMG_RS06170] and COBRAProtein165 [LLMG_RS06175])

3. Glucose ribitol teichoic acid ligase
   teichoic acid containing ribitol-P + 25 UDPglucose → ribitol teichoic acid (n=25) with glucose substitutions + 25 H + 25 UDP  (cytosol)
   Genes: COBRAProtein604 [LLMG_RS03010] or COBRAProtein604 [LLMG_RS03010]

Subsystem: Wall teichoic acid biosynthesis